Glutathione (part 2 of 7)
Mus musculus, Comparative Toxicogenomics Database, MeSH D005978

- TALDO1 gene mutant form results in decreased abundance of Glutathione (PMID 19436114)
- Glutathione affects the reaction [Alcohols results in increased expression of TNF protein] (PMID 28803762)
- TNF protein results in decreased abundance of Glutathione (PMID 20626112)
- TNF protein results in increased chemical synthesis of Glutathione (PMID 19900513)
- TNFRSF1A protein affects the abundance of Glutathione (PMID 20159942)
- Glutathione inhibits the reaction [Adenosine Diphosphate Ribose results in increased activity of TRPM2 protein] (PMID 33309544)
- Glutathione inhibits the reaction [[Buthionine Sulfoximine co-treated with Adenosine Diphosphate Ribose] results in increased activity of TRPM2 protein] (PMID 33309544)
- VNN1 affects the abundance of Glutathione (PMID 15282320)
- Glutathione inhibits the reaction [[sodium arsenite results in increased abundance of Arsenic] which results in decreased expression of XIAP protein] (PMID 36689145)
- Acetylcysteine promotes the reaction [XRCC1 protein results in decreased oxidation of Glutathione] (PMID 30998386)
- XRCC1 gene mutant form results in increased oxidation of Glutathione (PMID 30998386)
- XRCC1 protein results in decreased oxidation of Glutathione (PMID 30998386)

Effects on cell and tissue processes:
- [[Vehicle Emissions results in increased abundance of Particulate Matter] which affects amino acid metabolic process] which results in increased abundance of Glutathione, in Myocytes, Cardiac, Cell Line (PMID 36246901)
- Glutathione inhibits the reaction [Brefeldin A results in increased apoptotic process], in Hippocampus, Neurons, Cell Line (PMID 20493918)
- Glutathione inhibits the reaction [Buthionine Sulfoximine results in increased apoptotic process], in Kidney Tubules, Collecting, Cell Line (PMID 33309544)
- Glutathione inhibits the reaction [Dopamine results in increased apoptotic process], in Cell Line, Melanocytes (PMID 17481858)
- Glutathione inhibits the reaction [Hemin results in increased apoptotic process], in Cell Line, Cerebral Cortex, Microvessels (PMID 20737478)
- Glutathione inhibits the reaction [Hydrogen Peroxide results in increased apoptotic process], in Tumor Cells, Cultured (PMID 15135655)
- Glutathione inhibits the reaction [Simvastatin results in increased apoptotic process], in Colon, Cell Line, Tumor (PMID 20883752)
- Glutathione inhibits the reaction [Thapsigargin results in increased apoptotic process], in Hippocampus, Neurons, Cell Line (PMID 20493918)
- Glutathione inhibits the reaction [[[Vehicle Emissions results in increased abundance of Particulate Matter] which affects ATP metabolic process] which results in decreased abundance of Adenosine Triphosphate], in Testis, Epithelial Cells, Cell Line, Transformed (PMID 38768936)
- Glutathione inhibits the reaction [Buthionine Sulfoximine results in increased cell death], in Kidney Tubules, Collecting, Cell Line (PMID 33309544)
- Glutathione inhibits the reaction [Gentamicins results in increased cell death], in Organ of Corti, Cell Line (PMID 12566691)
- Glutathione inhibits the reaction [Dichloroacetic Acid results in decreased cell growth], in Macrophages, Cell Line (PMID 18493934)
- [perfluorooctane sulfonic acid results in decreased cell redox homeostasis] which results in increased oxidation of Glutathione, in Liver (PMID 31926186)
- [Glutathione co-treated with 2-aminoethyl diphenylborinate] inhibits the reaction [Buthionine Sulfoximine promotes the reaction [Hydrogen Peroxide affects cellular calcium ion homeostasis]], in Kidney Tubules, Collecting, Cell Line (PMID 33309544)
- [Glutathione co-treated with 2-aminoethyl diphenylborinate] inhibits the reaction [Hydrogen Peroxide affects cellular calcium ion homeostasis], in Kidney Tubules, Collecting, Cell Line (PMID 33309544)
- Glutathione inhibits the reaction [Buthionine Sulfoximine promotes the reaction [Hydrogen Peroxide affects cellular calcium ion homeostasis]], in Kidney Tubules, Collecting, Cell Line (PMID 33309544)
- Glutathione inhibits the reaction [Hydrogen Peroxide affects cellular calcium ion homeostasis], in Kidney Tubules, Collecting, Cell Line (PMID 33309544)
- Glutathione inhibits the reaction [Buthionine Sulfoximine results in decreased cellular metabolic process], in Kidney Tubules, Collecting, Cell Line (PMID 33309544)
- Glutathione inhibits the reaction [[Vehicle Emissions results in increased abundance of Particulate Matter] which results in decreased cellular metabolic process], in Testis, Epithelial Cells, Cell Line, Transformed (PMID 38768936)
- [N-acetyltryptophan results in decreased cellular response to gamma radiation] which results in increased abundance of Glutathione, in Macrophages, Cell Line, Tumor (PMID 37702290)
- [[naringin results in decreased cellular response to UV-B] which results in decreased glutathione metabolic process] which results in increased abundance of Glutathione, in NIH 3T3 Cells (PMID 30512238)
- Glutathione inhibits the reaction [Buthionine Sulfoximine affects cellular zinc ion homeostasis], in Kidney Tubules, Collecting, Cell Line (PMID 33309544)
- Glutathione inhibits the reaction [[arsenite affects collagen metabolic process] which results in increased abundance of Hydroxyproline], in Serum (PMID 38703806)
- 18alpha,20beta-hydroxy-11-oxo-norolean-12-en-3beta-yl-2-O-beta-D-glucopyranurosyl-alpha-D-glucopyranosiduronate magnesium tetrahydrate inhibits the reaction [[Arsenic Trioxide results in increased detection of oxidative stress] which results in decreased abundance of Glutathione], in Kidney (PMID 35317438)
- 18alpha,20beta-hydroxy-11-oxo-norolean-12-en-3beta-yl-2-O-beta-D-glucopyranurosyl-alpha-D-glucopyranosiduronate magnesium tetrahydrate inhibits the reaction [[Arsenic Trioxide results in increased detection of oxidative stress] which results in decreased abundance of Glutathione], in Serum (PMID 35317438)
- [1-Methyl-4-phenyl-1,2,3,6-tetrahydropyridine results in increased detection of oxidative stress] which results in decreased abundance of Glutathione, in Substantia Nigra (PMID 38629493)
- [1-Methyl-4-phenylpyridinium results in increased detection of oxidative stress] which results in decreased abundance of Glutathione, in Mesencephalon, Dopaminergic Neurons, Cell Line (PMID 34967706)
- [1-Naphthylisothiocyanate results in increased detection of oxidative stress] which results in decreased abundance of Glutathione, in Liver (PMID 39019095)
- 2-(1,3-benzodioxol-5-yl)-N-(5-methyl-4-(1-(2-methylbenzoyl)-2,3-dihydroindol-5-yl)-1,3-thiazol-2-yl)acetamide inhibits the reaction [Isoflurane inhibits the reaction [[[Glucose deficiency co-treated with Oxygen deficiency] results in increased detection of oxidative stress] which results in decreased abundance of Glutathione]], in Cerebral Cortex, Neurons, Cells, Cultured (PMID 33508982)
- 2-(1,3-benzodioxol-5-yl)-N-(5-methyl-4-(1-(2-methylbenzoyl)-2,3-dihydroindol-5-yl)-1,3-thiazol-2-yl)acetamide promotes the reaction [[[Glucose deficiency co-treated with Oxygen deficiency] results in increased detection of oxidative stress] which results in decreased abundance of Glutathione], in Cerebral Cortex, Neurons, Cells, Cultured (PMID 33508982)
- [2-((6-chloro-1,1,2,2,3,3,4,4,5,5,6,6-dodecafluorohexyl)oxy)-1,1,2,2-tetrafluoroethanesulfonic acid results in increased detection of oxidative stress] which results in decreased abundance of Glutathione, in Kidney (PMID 39447956)
- 4-benzyl-2-methyl-1,2,4-thiadiazolidine-3,5-dione inhibits the reaction [[Glucose results in increased detection of oxidative stress] which results in decreased abundance of Glutathione], in Myocytes, Cardiac, Cell Line (PMID 33764184)
- 6-formyl-5-isopropyl-3-hydroxymethyl-7-methyl-1H-indene inhibits the reaction [[Methamphetamine results in increased detection of oxidative stress] which results in decreased abundance of Glutathione], in Retina, Photoreceptor Cells, Cell Line, Tumor (PMID 31928234)
- [Acetaminophen results in increased detection of oxidative stress] which results in decreased abundance of Glutathione, in Brain (PMID 37491939)
- Acetylcysteine inhibits the reaction [[[nickel chloride results in increased abundance of Nickel] which results in increased detection of oxidative stress] which results in decreased abundance of Glutathione], in Lung (PMID 38488660)
- alpha-solamargine inhibits the reaction [[Sevoflurane results in increased detection of oxidative stress] which results in decreased abundance of Glutathione], in Hippocampus, Neurons, Cell Line (PMID 35350913)
- Apigenin inhibits the reaction [[Methotrexate results in increased detection of oxidative stress] which results in decreased abundance of Glutathione], in Erythrocytes (PMID 33845614)
- Apigenin inhibits the reaction [[Methotrexate results in increased detection of oxidative stress] which results in decreased abundance of Glutathione], in Liver (PMID 33845614)
- Apigenin inhibits the reaction [[Methotrexate results in increased detection of oxidative stress] which results in decreased abundance of Glutathione], in Kidney (PMID 33845614)
- [[Arsenic co-treated with Fluorides] results in increased detection of oxidative stress] which results in decreased abundance of Glutathione, in Liver (PMID 38676876)
- [Arsenic results in increased detection of oxidative stress] which results in increased abundance of Glutathione, in Testis (PMID 37084658)
- [[Arsenic Trioxide results in increased abundance of arsenite] which results in increased detection of oxidative stress] which results in decreased abundance of Glutathione, in Intestine, Small (PMID 36791901)
- [[Arsenic Trioxide results in increased abundance of arsenite] which results in increased detection of oxidative stress] which results in decreased abundance of Glutathione, in Intestine, Large (PMID 36791901)
- [Arsenic Trioxide results in increased detection of oxidative stress] which results in decreased abundance of Glutathione, in Kidney (PMID 35317438)
- [Arsenic Trioxide results in increased detection of oxidative stress] which results in decreased abundance of Glutathione, in Serum (PMID 35088608, 35317438)
- baicalin inhibits the reaction [[Arsenic Trioxide results in increased detection of oxidative stress] which results in decreased abundance of Glutathione], in Serum (PMID 35088608)
- [Benzene results in increased detection of oxidative stress] which results in decreased abundance of Glutathione, in Plasma (PMID 35090963)
- [Benzene results in increased detection of oxidative stress] which results in decreased abundance of Glutathione, in Spleen (PMID 35090963)
- Berberine inhibits the reaction [[Particulate Matter results in increased detection of oxidative stress] which results in decreased abundance of Glutathione], in Lung (PMID 37839514)
- [Carbon Tetrachloride results in increased detection of oxidative stress] which results in decreased abundance of Glutathione, in Liver (PMID 38348705)
- Catechin inhibits the reaction [[sodium arsenite results in increased detection of oxidative stress] which results in decreased abundance of Glutathione], in Liver (PMID 39182636)
- [Cisplatin results in increased detection of oxidative stress] which results in decreased abundance of Glutathione, in Kidney (PMID 34476871)
- Colchicine inhibits the reaction [[Carbon Tetrachloride results in increased detection of oxidative stress] which results in decreased abundance of Glutathione], in Liver (PMID 38348705)
- Curcumin inhibits the reaction [[Firemaster BP-6 results in increased detection of oxidative stress] which results in decreased abundance of Glutathione], in Liver (PMID 39934342)
- Deferoxamine inhibits the reaction [[Valproic Acid results in increased detection of oxidative stress] which results in decreased abundance of Glutathione], in Liver (PMID 39147356)
- dendrobine inhibits the reaction [[[Isoniazid co-treated with Rifampin] results in increased detection of oxidative stress] which results in decreased abundance of Glutathione], in Liver (PMID 32633153)
- [Dextran Sulfate results in increased detection of oxidative stress] which results in decreased abundance of Glutathione, in Colon (PMID 36577154)
- [Diacetyl results in increased detection of oxidative stress] which results in decreased abundance of Glutathione, in Liver (PMID 37399938)
- [Dietary Fats results in increased detection of oxidative stress] which results in decreased abundance of Glutathione, in Liver (PMID 32759940, 36828244)
- diisononyl phthalate promotes the reaction [[Fluorescein-5-isothiocyanate results in increased detection of oxidative stress] which results in decreased abundance of Glutathione], in Ear (PMID 27863430)
- diisononyl phthalate promotes the reaction [[Fluorescein-5-isothiocyanate results in increased detection of oxidative stress] which results in decreased abundance of Glutathione], in Spleen (PMID 27863430)
- [diisononyl phthalate results in increased detection of oxidative stress] which results in decreased abundance of Glutathione, in Ear (PMID 27863430)
- [Doxorubicin results in increased detection of oxidative stress] which results in decreased abundance of Glutathione, in Heart (PMID 36639017)
- [Doxorubicin results in increased detection of oxidative stress] which results in decreased abundance of Glutathione, in Serum (PMID 36639017)
- [Doxorubicin results in increased detection of oxidative stress] which results in decreased abundance of Glutathione, in Myocardium (PMID 39089415)
- [Ethanol results in increased detection of oxidative stress] which results in decreased abundance of Glutathione, in Liver (PMID 39862944)
- [Ethanol results in increased detection of oxidative stress] which results in decreased abundance of Glutathione, in Serum (PMID 39862944)
- [Ethanol results in increased detection of oxidative stress] which results in decreased abundance of Glutathione, in Hepatocytes, Cell Line, Transformed (PMID 39862944)
- ferrostatin-1 inhibits the reaction [[triptolide results in increased detection of oxidative stress] which results in decreased abundance of Glutathione], in Spermatocytes, Cell Line (PMID 38960301)
- ferrostatin-1 inhibits the reaction [[triptolide results in increased detection of oxidative stress] which results in decreased abundance of Glutathione], in Testis (PMID 38960301)
- ferrostatin-1 inhibits the reaction [[Valproic Acid results in increased detection of oxidative stress] which results in decreased abundance of Glutathione], in Liver (PMID 39147356)
- ferulic acid inhibits the reaction [[[sodium arsenite results in increased abundance of Arsenic] which results in increased detection of oxidative stress] which results in decreased abundance of Glutathione], in Colon (PMID 38881217)
- [Firemaster BP-6 results in increased detection of oxidative stress] which results in decreased abundance of Glutathione, in Liver (PMID 39934342)
- [Fluorescein-5-isothiocyanate results in increased detection of oxidative stress] which results in decreased abundance of Glutathione, in Ear (PMID 27863430)
- [Fluorescein-5-isothiocyanate results in increased detection of oxidative stress] which results in decreased abundance of Glutathione, in Spleen (PMID 27863430)
- [Formaldehyde results in increased detection of oxidative stress] which results in decreased abundance of Glutathione, in Kidney (PMID 36706861)
- gastrodin inhibits the reaction [[Glucose results in increased detection of oxidative stress] which results in decreased abundance of Glutathione], in Myocytes, Cardiac, Cell Line (PMID 33764184)
- [[Glucose deficiency co-treated with Oxygen deficiency] results in increased detection of oxidative stress] which results in decreased abundance of Glutathione, in Cerebral Cortex, Neurons, Cells, Cultured (PMID 33508982)
- [Glucose results in increased detection of oxidative stress] which results in decreased abundance of Glutathione, in Myocytes, Cardiac, Cell Line (PMID 33764184)
- [gossypol acetic acid results in increased abundance of Gossypol] promotes the reaction [[ponatinib affects detection of oxidative stress] which results in increased abundance of Glutathione] (PMID 34699866)
- Isoflurane inhibits the reaction [2-(1,3-benzodioxol-5-yl)-N-(5-methyl-4-(1-(2-methylbenzoyl)-2,3-dihydroindol-5-yl)-1,3-thiazol-2-yl)acetamide promotes the reaction [[[Glucose deficiency co-treated with Oxygen deficiency] results in increased detection of oxidative stress] which results in decreased abundance of Glutathione]], in Cerebral Cortex, Neurons, Cells, Cultured (PMID 33508982)
- Isoflurane inhibits the reaction [[[Glucose deficiency co-treated with Oxygen deficiency] results in increased detection of oxidative stress] which results in decreased abundance of Glutathione], in Cerebral Cortex, Neurons, Cells, Cultured (PMID 33508982)
- [[Isoniazid co-treated with Rifampin] results in increased detection of oxidative stress] which results in decreased abundance of Glutathione, in Liver (PMID 32633153)
- Ketamine inhibits the reaction [[Acetaminophen results in increased detection of oxidative stress] which results in decreased abundance of Glutathione], in Brain (PMID 37491939)
- lac dye inhibits the reaction [[Dietary Fats results in increased detection of oxidative stress] which results in decreased abundance of Glutathione], in Liver (PMID 36828244)
- [[lead acetate results in increased abundance of Lead] which results in increased detection of oxidative stress] which results in decreased abundance of Glutathione, in Testis (PMID 36484981)
- [[lead acetate results in increased abundance of Lead] which results in increased detection of oxidative stress] which results in decreased abundance of Glutathione, in Spermatozoa (PMID 36484981)
- [LEPR protein affects detection of oxidative stress] which affects the abundance of Glutathione, in Liver (PMID 36880193)
- [Matrines results in increased detection of oxidative stress] which results in decreased abundance of Glutathione, in Liver (PMID 37716422)
- Melatonin inhibits the reaction [[Nickel results in increased detection of oxidative stress] which results in decreased abundance of Glutathione], in Spleen (PMID 36504304)
- [Melatonin results in decreased detection of oxidative stress] which results in increased abundance of Glutathione, in Spleen (PMID 36504304)
- [Mercuric Chloride results in increased detection of oxidative stress] which results in increased abundance of Glutathione, in Liver (PMID 37172713)
- [Mercury results in increased detection of oxidative stress] which results in decreased abundance of Glutathione, in Colon (PMID 37137463)
- [Mercury results in increased detection of oxidative stress] which results in increased abundance of Glutathione, in Intestine, Small (PMID 37137463)
- Metformin inhibits the reaction [[[sodium arsenate results in increased abundance of Arsenic] which results in increased detection of oxidative stress] which results in decreased abundance of Glutathione] (PMID 37759824)
- [Methamphetamine results in increased detection of oxidative stress] which results in decreased abundance of Glutathione, in Retina, Photoreceptor Cells, Cell Line, Tumor (PMID 31928234)
- [Methotrexate results in increased detection of oxidative stress] which results in decreased abundance of Glutathione, in Erythrocytes (PMID 33845614)
- [Methotrexate results in increased detection of oxidative stress] which results in decreased abundance of Glutathione, in Liver (PMID 33845614)
- [Methotrexate results in increased detection of oxidative stress] which results in decreased abundance of Glutathione, in Kidney (PMID 33845614)
- [Methylmercury Compounds results in increased detection of oxidative stress] which results in increased abundance of Glutathione, in Intestine, Small (PMID 37137463)
- [Methylmercury Compounds results in increased detection of oxidative stress] which results in increased abundance of Glutathione, in Colon (PMID 37137463)
- [Methylphenidate results in increased detection of oxidative stress] which results in decreased abundance of Glutathione, in Retina, Cell Line, Tumor (PMID 32748667)
- MIAT affects the reaction [[1-Methyl-4-phenylpyridinium results in increased detection of oxidative stress] which results in decreased abundance of Glutathione], in Mesencephalon, Dopaminergic Neurons, Cell Line (PMID 34967706)
- neohesperidin inhibits the reaction [[Dietary Fats results in increased detection of oxidative stress] which results in decreased abundance of Glutathione], in Liver (PMID 32759940)
- NFE2L2 protein affects the reaction [gastrodin inhibits the reaction [[Glucose results in increased detection of oxidative stress] which results in decreased abundance of Glutathione]], in Myocytes, Cardiac, Cell Line (PMID 33764184)
- [[nickel chloride results in increased abundance of Nickel] which results in increased detection of oxidative stress] which results in decreased abundance of Glutathione, in Lung (PMID 38488660)
- [Nickel results in increased detection of oxidative stress] which results in decreased abundance of Glutathione, in Spleen (PMID 36504304)
- [Nicotine results in increased detection of oxidative stress] which results in decreased abundance of Glutathione, in Peritoneum, Macrophages (PMID 19778253)
- nuciferine inhibits the reaction [[Dextran Sulfate results in increased detection of oxidative stress] which results in decreased abundance of Glutathione], in Colon (PMID 36577154)
- [ochratoxin A results in increased detection of oxidative stress] which results in decreased abundance of Glutathione, in Kidney (PMID 38546835)
- OTUD7B protein inhibits the reaction [[Doxorubicin results in increased detection of oxidative stress] which results in decreased abundance of Glutathione], in Serum (PMID 36639017)
- OTUD7B protein inhibits the reaction [[Doxorubicin results in increased detection of oxidative stress] which results in decreased abundance of Glutathione], in Heart (PMID 36639017)
- [Particulate Matter results in increased detection of oxidative stress] which results in decreased abundance of Glutathione, in Lung (PMID 37839514)
- pirfenidone inhibits the reaction [[1-Naphthylisothiocyanate results in increased detection of oxidative stress] which results in decreased abundance of Glutathione], in Liver (PMID 39019095)
- [ponatinib affects detection of oxidative stress] which results in increased abundance of Glutathione (PMID 34699866)
- pyrrolidine dithiocarbamic acid inhibits the reaction [diisononyl phthalate promotes the reaction [[Fluorescein-5-isothiocyanate results in increased detection of oxidative stress] which results in decreased abundance of Glutathione]], in Ear (PMID 27863430)
- pyrrolidine dithiocarbamic acid inhibits the reaction [diisononyl phthalate promotes the reaction [[Fluorescein-5-isothiocyanate results in increased detection of oxidative stress] which results in decreased abundance of Glutathione]], in Spleen (PMID 27863430)
- pyrrolidine dithiocarbamic acid inhibits the reaction [[Fluorescein-5-isothiocyanate results in increased detection of oxidative stress] which results in decreased abundance of Glutathione], in Ear (PMID 27863430)
- pyrrolidine dithiocarbamic acid inhibits the reaction [[Fluorescein-5-isothiocyanate results in increased detection of oxidative stress] which results in decreased abundance of Glutathione], in Spleen (PMID 27863430)
- Resveratrol inhibits the reaction [[Rotenone results in increased detection of oxidative stress] which results in decreased abundance of Glutathione], in Microglia, Cell Line, Transformed (PMID 34391968)
- Resveratrol inhibits the reaction [[[sodium arsenate results in increased abundance of Arsenic] which results in increased detection of oxidative stress] which results in decreased abundance of Glutathione] (PMID 37759824)
- [Rotenone results in increased detection of oxidative stress] which results in decreased abundance of Glutathione, in Microglia, Cell Line, Transformed (PMID 34391968)
- [Sevoflurane results in increased detection of oxidative stress] which results in decreased abundance of Glutathione, in Hippocampus, Neurons, Cell Line (PMID 35350913)
- [Silicon Dioxide results in increased detection of oxidative stress] which results in decreased abundance of Glutathione, in Cerebellum (PMID 39362619)
- Silymarin inhibits the reaction [[Ethanol results in increased detection of oxidative stress] which results in decreased abundance of Glutathione], in Liver (PMID 39862944)
- Silymarin inhibits the reaction [[Ethanol results in increased detection of oxidative stress] which results in decreased abundance of Glutathione], in Serum (PMID 39862944)
- Sirolimus inhibits the reaction [OTUD7B protein inhibits the reaction [[Doxorubicin results in increased detection of oxidative stress] which results in decreased abundance of Glutathione]], in Serum (PMID 36639017)
- Sirolimus inhibits the reaction [OTUD7B protein inhibits the reaction [[Doxorubicin results in increased detection of oxidative stress] which results in decreased abundance of Glutathione]], in Heart (PMID 36639017)
- [[sodium arsenate results in increased abundance of Arsenic] which results in increased detection of oxidative stress] which results in decreased abundance of Glutathione (PMID 37759824)
- [[sodium arsenite results in increased abundance of Arsenic] which results in increased detection of oxidative stress] which results in decreased abundance of Glutathione, in Colon (PMID 38881217)
- [sodium arsenite results in increased detection of oxidative stress] which results in decreased abundance of Glutathione, in Liver (PMID 39182636)
- swietenine affects the reaction [[LEPR protein affects detection of oxidative stress] which affects the abundance of Glutathione], in Liver (PMID 36880193)
- tanshinone inhibits the reaction [[Carbon Tetrachloride results in increased detection of oxidative stress] which results in decreased abundance of Glutathione], in Liver (PMID 38348705)
- Taurine inhibits the reaction [[[lead acetate results in increased abundance of Lead] which results in increased detection of oxidative stress] which results in decreased abundance of Glutathione], in Testis (PMID 36484981)
- Taurine inhibits the reaction [[[lead acetate results in increased abundance of Lead] which results in increased detection of oxidative stress] which results in decreased abundance of Glutathione], in Spermatozoa (PMID 36484981)
- [Telbivudine results in increased detection of oxidative stress] which results in decreased abundance of Glutathione, in Quadriceps Muscle (PMID 37659625)
- timosaponin B-II inhibits the reaction [[Ethanol results in increased detection of oxidative stress] which results in decreased abundance of Glutathione], in Liver (PMID 39862944)
- timosaponin B-II inhibits the reaction [[Ethanol results in increased detection of oxidative stress] which results in decreased abundance of Glutathione], in Serum (PMID 39862944)
- timosaponin B-II inhibits the reaction [[Ethanol results in increased detection of oxidative stress] which results in decreased abundance of Glutathione], in Hepatocytes, Cell Line, Transformed (PMID 39862944)
- [triptolide results in increased detection of oxidative stress] which results in decreased abundance of Glutathione, in Spermatocytes, Cell Line (PMID 38960301)
- [triptolide results in increased detection of oxidative stress] which results in decreased abundance of Glutathione, in Testis (PMID 38960301)
